3-deoxy-D-manno-octulosonate biosynthesis in Yersinia pseudotuberculosis serotype IB (strain PB1/+)

Class: Carbohydrate biosynthesis

Sub-pathway: 3-deoxy-D-manno-octulosonate from D-ribulose 5-phosphate
Step 2 of 3: 2-dehydro-3-deoxyphosphooctonate aldolase, gene kdsA (YPTS_2067), UniProt B2K2Z4, EC 2.5.1.55
  D-arabinose 5-phosphate + phosphoenolpyruvate + H2O = 3-deoxy-alpha-D-manno-2-octulosonate-8-phosphate + phosphate [RHEA:14053]
  Location: Cytoplasm
  Evidence for the pathway: by sequence model
